Transcription factor: TWIST1 (twist family bHLH transcription factor 1)
Species: Homo sapiens
Database: OmniPath curated transcription factor targets

Targets, with the resources that list them (36):
- AKT2 (AKT serine/threonine kinase 2): CollecTRI, DoRothEA, ExTRI, NTNU.Curated, TFe, TRRUST; PMID 17332325, 18353781, 21876555, 22982861
- RUNX2 (RUNX family transcription factor 2): CollecTRI, DoRothEA, GEREDB, NTNU.Curated, SIGNOR, TRRUST; PMID 12270142, 15030764, 21503964, 21931630
- DKK1 (dickkopf Wnt signaling pathway inhibitor 1): CollecTRI, DoRothEA, ExTRI, NTNU.Curated, TRRUST; PMID 18453541, 23028063
- CDH2 (cadherin 2): CollecTRI, DoRothEA, TRRUST; PMID 21796367
- CD44 (CD44 molecule (IN blood group)): CollecTRI, DoRothEA, SIGNOR, TRRUST; PMID 17487558
- ATM (ATM serine/threonine kinase): CollecTRI, DoRothEA, SIGNOR, TRRUST; PMID 19051271
- CDH1 (cadherin 1): CollecTRI, DoRothEA, DoRothEA-A, ExTRI, GEREDB, NTNU.Curated, PAZAR, SIGNOR, TFe, TRRUST; PMID 15311212, 17487558, 18062917, 19272800, 19581928, 20053763, 20182623, 20714342 and 8 more
- BMI1 (BMI1 proto-oncogene, polycomb ring finger): CollecTRI, DoRothEA, ExTRI, NTNU.Curated, TRRUST; PMID 21876555
- BCL2 (BCL2 apoptosis regulator): CollecTRI, DoRothEA, TRRUST; PMID 23095743
- SRPX (sushi repeat containing protein X-linked): ARACNe-GTEx, CollecTRI, DoRothEA, SIGNOR, TRRUST; PMID 19051271
- ITGB1 (integrin subunit beta 1): CollecTRI, DoRothEA, SIGNOR, TRRUST; PMID 17487558
- TIMP1 (TIMP metallopeptidase inhibitor 1): ARACNe-GTEx, CollecTRI, DoRothEA, GEREDB, TFe, TRRUST; PMID 19513566
- ERBB3 (erb-b2 receptor tyrosine kinase 3): CollecTRI, DoRothEA, TRRUST; PMID 19051271
- CTPS1 (CTP synthase 1): CollecTRI, DoRothEA, SIGNOR, TRRUST; PMID 19051271
- MAPK3 (mitogen-activated protein kinase 3): CollecTRI, DoRothEA, TRRUST; PMID 23222305
- KLF17 (KLF transcription factor 17): CollecTRI, DoRothEA, TRRUST; PMID 24220291
- RBL2 (RB transcriptional corepressor like 2): CollecTRI, DoRothEA, SIGNOR, TRRUST; PMID 19051271
- FOS (Fos proto-oncogene, AP-1 transcription factor subunit): CollecTRI, DoRothEA, IntAct, SIGNOR, TRRUST; PMID 19051271
- ESR1 (estrogen receptor 1): CollecTRI, DoRothEA, ExTRI, IntAct, NTNU.Curated, TRRUST; PMID 22056872, 22457607
- MMP1 (matrix metallopeptidase 1): CollecTRI, DoRothEA, TRRUST; PMID 23222305
- MYB (MYB proto-oncogene, transcription factor): CollecTRI, DoRothEA, SIGNOR, TRRUST; PMID 19051271
- GLI1 (GLI family zinc finger 1): CollecTRI, DoRothEA, DoRothEA-A, PAZAR, TFe; PMID 11948912
- F2R (coagulation factor II thrombin receptor): CollecTRI, DoRothEA, SIGNOR, TRRUST; PMID 19051271
- FN1 (fibronectin 1): CollecTRI, DoRothEA, SIGNOR, TRRUST; PMID 20646316
- GDF15 (growth differentiation factor 15): CollecTRI, DoRothEA, SIGNOR, TRRUST; PMID 19051271
- YBX1 (Y-box binding protein 1): CollecTRI, DoRothEA, ExTRI, NTNU.Curated, PAZAR, TRRUST; PMID 18504427, 19318582, 21876555, 18172301
- AKR1C2 (aldo-keto reductase family 1 member C2): CollecTRI, DoRothEA, SIGNOR, TRRUST; PMID 19051271
- ILK (integrin linked kinase): CollecTRI, DoRothEA, SIGNOR, TRRUST; PMID 19051271
- DNM3 (dynamin 3): CollecTRI, DoRothEA, TRRUST; PMID 18033314
- NR2F1 (nuclear receptor subfamily 2 group F member 1): ARACNe-GTEx, CollecTRI, DoRothEA, SIGNOR, TRRUST; PMID 19051271
- ICAM1 (intercellular adhesion molecule 1): CollecTRI, DoRothEA, SIGNOR, TRRUST; PMID 17487558
- NF1 (neurofibromin 1): CollecTRI, DoRothEA, SIGNOR, TRRUST; PMID 19051271
- RAP1A (RAP1A, member of RAS oncogene family): CollecTRI, DoRothEA, SIGNOR, TRRUST; PMID 19051271
- MMP2 (matrix metallopeptidase 2): ARACNe-GTEx, CollecTRI, DoRothEA, GEREDB, ReMap, SIGNOR, TRRUST; PMID 18353304, 20646316
- PFDN4 (prefoldin subunit 4): CollecTRI, DoRothEA, SIGNOR, TRRUST; PMID 19051271
- MAPK1 (mitogen-activated protein kinase 1): CollecTRI, DoRothEA, TRRUST; PMID 23222305
